GULP1: innate immunity interactions
Curated in InnateDB. Organism: Homo sapiens.

- ACAP1 physically interacts with GULP1 (physical interaction). pull down, epithelial cell, cervical cancer cell line, PMID 17398097
- ITGB7 physically interacts with GULP1 (physical interaction). pull down, PMID 12606711
- STAB1 interacts with GULP1 (physical association). anti tag coimmunoprecipitation, epithelial cell, ovary cell line, PMID 20599701
- STAB1 physically interacts with GULP1 (physical interaction). pull down, PMID 20599701